MNXR132673: 6-phosphofructokinase

Reaction: CTP (MNXM1103718) + keto-D-fructose 6-phosphate (MNXM89629) = beta-D-fructose 1,6-bisphosphate (MNXM1364229) + CDP
Not balanced or not checked.
Compounds:
- CTP (MNXM1103718; chebi:37563), C9H12N3O14P3, charge -4, SMILES NC1=NC(=O)N([C@@H]2O[C@H](COP(=O)([O-])OP(=O)([O-])OP(=O)([O-])[O-])[C@@H](O)[C@H]2O)C=C1
- keto-D-fructose 6-phosphate (MNXM89629; chebi:57579), C6H11O9P, charge -2, SMILES O=C(CO)[C@@H](O)[C@H](O)[C@H](O)COP(=O)([O-])[O-]
- beta-D-fructose 1,6-bisphosphate (MNXM1364229; chebi:32966), C6H10O12P2, charge -4, SMILES O=P([O-])([O-])OC[C@H]1O[C@](O)(COP(=O)([O-])[O-])[C@@H](O)[C@@H]1O
- CDP (named as in the source reaction)
EC numbers: 2.7.1.11 (6-phosphofructokinase)

The same reaction in each source database:
- SABIO-RK 23: CTP + D-Fructose 6-phosphate = CDP + D-Fructose 1,6-bisphosphate
